MNXR170228: long-chain acyl-[acyl-carrier-protein] reductase

Reaction: a long-chain fatty acyl-[ACP] (MNXM1090504) + NADPH (MNXM738702) = holo-[ACP] (MNXM1091285) + NADP(+) (MNXM5) + a long-chain fatty aldehyde (MNXM726974)
Not balanced or not checked.
Compounds:
- a long-chain fatty acyl-[ACP] (MNXM1090504; rheaG:12682)
- NADPH (MNXM738702; chebi:57783), C21H26N7O17P3, charge -4, SMILES NC(=O)C1=CN([C@@H]2O[C@H](COP(=O)([O-])OP(=O)([O-])OC[C@H]3O[C@@H](N4C=NC5=C4N=CN=C5N)[C@H](OP(=O)([O-])[O-])[C@@H]3O)[C@@H](O)[C@H]2O)C=CC1
- holo-[ACP] (MNXM1091285; rheaG:9685)
- NADP(+) (MNXM5; chebi:58349), C21H25N7O17P3, charge -3, SMILES NC(=O)C1=CC=C[N+]([C@@H]2O[C@H](COP(=O)([O-])OP(=O)([O-])OC[C@H]3O[C@@H](N4C=NC5=C4N=CN=C5N)[C@H](OP(=O)([O-])[O-])[C@@H]3O)[C@@H](O)[C@H]2O)=C1
- a long-chain fatty aldehyde (MNXM726974; chebi:17176), CHO*, charge 0, SMILES [*]C=O
EC numbers: 1.2.1.80 (long-chain acyl-[acyl-carrier-protein] reductase)

The same reaction in each source database:
- Rhea 54176: a long-chain fatty aldehyde + holo-[ACP] + NADP(+) = a long-chain fatty acyl-[ACP] + NADPH + H(+)
